Kinetic measurements of one enzymatic reaction
Escherichia coli: adenosylhomocysteine nucleosidase (EC 3.2.2.9), mtnN (P0AF12). Source: Mutational analysis of a nucleosidase involved in quorum-sensing autoinducer-2 biosynthesis (PMID 16101288).
  - forward direction; rate law Michaelis-Menten; recombinant; pH 7, 22 °C; concentration(unknown compound) 3.125e-05 to 0.0875 mg/ml, kcat/Km(S-Adenosyl-L-homocysteine) 2.1e+06 ± 3e+05 M^-1 s^-1, kcat 2.6 ± 0.1 s^-1, concentration(S-Adenosyl-L-homocysteine) 7.5e-07 to 2.41e-05 M, Km(S-Adenosyl-L-homocysteine) 1.3e-06 ± 2e-07 M
  - forward direction

Reaction: H2O + S-Adenosyl-L-homocysteine <-> Adenine + S-Ribosyl-L-homocysteine (SABIO-RK)